Pathway figure: Notch signaling pathway involvement in innate lymphoid cell biology
Paper: The Notch signaling pathway involvement in innate lymphoid cell biology. Rachel Golub. Biomed J. 2021 Apr;44(2):133-143. PMC8178581, F1
Candidate Homo sapiens genes, from OCR of the figure and alias matching: NOTCH1, FLT3, ID2, TCF7, ZBTB16

Caption: Notch implication during the early fetal stages of ILC commitment and differentiation. Notch signaling is differentially implicated in the development of the diverse subsets of fetal liver precursors. The common lymphoid progenitor (CLP) expresses the Notch1 receptor and CLPs could further differentiate into lymphoid precursors expressing the α4β7 integrin at the surface (1). Named α-lymphoid precursors (αLP), the α4β7-expressing cells comprise a mix of lymphoid precursors differentially committed. Thanks to the use of RBP-Jk deficient embryos, this first developmental step was shown to be Notch-independent and to coincide with the loss of B cell potential. Among αLP, Flt3+ cells maintain Notch1 expression and their T cell potential. For T cell development to occur, a constant Notch signal is needed. The constant Notch activation limits any other possible fate as the constitutive NICD expression restrains the Id2 expression and drives αLPs toward T cell development. Flt3- αLP precursors are Notch2+ cells, heterogeneously composed of primed ILC precursors dedicated to ILC1, ILC2, ILC3 and LTi cell lineages. The developmental step (2) concurs with the acquisition of Id2 expression and the loss of T cell potential. This step was demonstrated to be independent from the activation of the Notch pathway. While ILCPs acquire Zbtb16 expression (3), LTiPs are separated as precursors expressing Tcf7 independently from the Notch signaling pathway (3′). During the priming of ILCPs, only the fraction enriched in ILC2Ps is found sensitive to the abrogation of the Notch pathway. Hence, Notch signaling has a primordial role in enhancing the proliferation of ILC2Ps. Moreover, it was determined that Notch signaling in that context was probably intermittent but not constant. The commitment of ILCPs toward ILC1P and ILC3P branches is similar after the blockade of Notch signaling. The figure was created using BioRender.com.
